MNXR129732: aldose reductase

Reaction: Unknown + NADP(+) = 20alpha-Isocortisol + NADPH
Not balanced or not checked.
EC numbers: 1.1.1.21 (aldose reductase)

The same reaction in each source database:
- SABIO-RK 10455: H+ + NADPH + 20alpha-Isocortisol = Unknown + NADP+
